Reaction: L-aspartate + Carboxylate = an N-acyl-L-aspartate + H2O
Not balanced or not checked.
Compounds:
- L-aspartate (MNXM1364497; chebi:29991), C4H6NO4, charge -1, SMILES [NH3+][C@@H](CC(=O)[O-])C(=O)[O-]
- Carboxylate (MNXM739615; keggC:C00060), CO2*, charge -1, SMILES [*]C(=O)[O-]
- an N-acyl-L-aspartate (MNXM5236; chebi:58497), C5H4NO5*, charge -2, SMILES [*]C(=O)N[C@@H](CC(=O)[O-])C(=O)[O-]
- H2O (WATER; mnx:WATER), H2O, charge 0, SMILES [H]O[H]

The same reaction in each source database:
- KEGG: N-Acyl-L-aspartate + H2O <=> Carboxylate + L-Aspartate

Names: N-acyl-L-aspartate amidohydrolase; aspartoacylase
EC numbers: 3.5.1.15 (aspartoacylase)
Source identifiers: KEGG R00546
MetaNetX MNXR146965
